PSG9: innate immunity interactions
Curated in InnateDB. Organism: Homo sapiens.

- EGR1 interacts with PSG9 (physical association; PSG9 dna). chromatin immunoprecipitation assay, prostate cancer cell line, PMID 19032775